Organism: Homo sapiens
Source: DisGeNet, disease

Members (2):
- C1R, C1S

Category: Ehlers-Danlos Syndrome, Type VIII